Organism: Bacillus mycoides (strain KBAB4) (Bacillus weihenstephanensis)

Sub-pathway: 1,4-dihydroxy-2-naphthoate from chorismate
Step 2 of 7: 2-succinyl-5-enolpyruvyl-6-hydroxy-3-cyclohexene-1-carboxylate synthase, gene menD (BcerKBAB4_4697), UniProt A9VM77, EC 2.2.1.9
  isochorismate + 2-oxoglutarate + H(+) = 5-enolpyruvoyl-6-hydroxy-2-succinyl-cyclohex-3-ene-1-carboxylate + CO2 [RHEA:25593]
  Cofactors: Mg(2+), Mn(2+), thiamine diphosphate
  Evidence for the pathway: by sequence model
Step 5 of 7: 2-succinylbenzoate--CoA ligase, gene menE (BcerKBAB4_4694), UniProt A9VM74, EC 6.2.1.26
  2-succinylbenzoate + ATP + CoA = 2-succinylbenzoyl-CoA + AMP + diphosphate [RHEA:17009]
  Function: Converts 2-succinylbenzoate (OSB) to 2-succinylbenzoyl-CoA (OSB-CoA).
  Evidence for the pathway: by sequence model

Pathway: 1,4-dihydroxy-2-naphthoate biosynthesis (quinol/quinone metabolism) in Bacillus mycoides (strain KBAB4) (Bacillus weihenstephanensis).
